Pathway figure: Natural Killer T (NKT) Cells and Periodontitis: Potential Regulatory Role of NKT10 Cells
Paper: Natural Killer T (NKT) Cells and Periodontitis: Potential Regulatory Role of NKT10 Cells. Samanta Melgar-Rodríguez, et al. Mediators Inflamm. 2021;2021:5573937. PMC8478603, F1
Candidate Homo sapiens genes, from OCR of the figure and alias matching: CD40, CD28, CD80, CD4
Candidate Mus musculus genes, from OCR of the figure and alias matching: Cd40, Cd28, Cd80, Cd4

Caption: Antigenic presentation and activation of NKT cells. During antigen presentation, NKT cells recognize, via their TCR, the glycolipid antigen conjugated to the CD1d receptor expressed by antigen-presenting cells. In this context, the costimulatory ligand/receptor interactions between OX40L/OX40, CD80/CD28, and IL-12/IL-12R promote the activation of the transcription factors NF-AT, NF-κB, and T-bet. In turn, these activations lead to the production of IL-2 and survivin, which promote NKT cell proliferation and survival by activation of the PI3K-PDK1-AKT signaling pathway. Furthermore, the CD40/CD40L interaction promotes the activation of NF-κB in antigen-presenting cells, which induces IL-12 and CD80 production and promotes the CD4+ and CD8+ T lymphocyte activation and proliferation. AKT, protein kinase B; CD, cluster of differentiation; IL, interleukin; NF-AT; nuclear factor of activated T cells; NF-κB, nuclear factor κB; NKT, Natural Killer T cell; OX40, tumor necrosis factor receptor superfamily member 4; OX40L, tumor necrosis factor receptor superfamily member 4 ligand; PDK1, pyruvate dehydrogenase lipoamide kinase isozyme 1; PI3K, phosphatidylinositol-3-kinase; T-bet, transcription factor T-box; TCR, T-cell receptor. (Created with http://biorender.com).
